(4Z,7Z,10Z,13Z)-hexadecatetraenoyl-CoA + O2 = (2E,4Z,7Z,10Z,13Z)-hexadecapentaenoyl-CoA + H2O2
Rhea reaction RHEA:84727

Left side:
- (4Z,7Z,10Z,13Z)-hexadecatetraenoyl-CoA [(4Z,7Z,10Z,13Z)-hexadecatetraenoyl-CoA(4−)]: CHEBI:233765; formula C37H54N7O17P3S, charge -4; SMILES CC/C=C\C/C=C\C/C=C\C/C=C\CCC(=O)SCCNC(=O)CCNC(=O)[C@H](O)C(C)(C)COP(=O)([O-])OP(=O)([O-])OC[C@H]1O[C@@H](n2cnc3c(N)ncnc32)[C@H](O)[C@@H]1OP(=O)([O-])[O-]
- O2 [dioxygen]: CHEBI:15379; formula O2, charge 0; SMILES O=O
Right side:
- (2E,4Z,7Z,10Z,13Z)-hexadecapentaenoyl-CoA [(2E,4Z,7Z,10Z,13Z)-hexadecapentaenoyl-CoA(4−)]: CHEBI:233790; formula C37H52N7O17P3S, charge -4; SMILES CC/C=C\C/C=C\C/C=C\C/C=C\C=C\C(=O)SCCNC(=O)CCNC(=O)[C@H](O)C(C)(C)COP(=O)([O-])OP(=O)([O-])OC[C@H]1O[C@@H](n2cnc3c(N)ncnc32)[C@H](O)[C@@H]1OP(=O)([O-])[O-]
- H2O2 [hydrogen peroxide]: CHEBI:16240; formula H2O2, charge 0; SMILES OO
Reaction SMILES (left to right): CC/C=C\C/C=C\C/C=C\C/C=C\CCC(=O)SCCNC(=O)CCNC(=O)[C@H](O)C(C)(C)COP(=O)([O-])OP(=O)([O-])OC[C@H]1O[C@@H](N2C=NC3=C2N=CN=C3N)[C@H](O)[C@@H]1OP(=O)([O-])[O-].O=O>>CC/C=C\C/C=C\C/C=C\C/C=C\C=C\C(=O)SCCNC(=O)CCNC(=O)[C@H](O)C(C)(C)COP(=O)([O-])OP(=O)([O-])OC[C@H]1O[C@@H](N2C=NC3=C2N=CN=C3N)[C@H](O)[C@@H]1OP(=O)([O-])[O-].[H]OO[H]
Status: preliminary, chemically balanced.
Comment: Inferred from experimental evidence in parent RHEA:78851.
Specific form of: a long-chain 2,3-saturated fatty acyl-CoA + O2 = a long-chain (2E)-enoyl-CoA + H2O2 (RHEA:78851)

Enzymes curated in Swiss-Prot (7 proteins, 7 organisms):
- Bos taurus (Bovine): ACOX1, Peroxisomal acyl-coenzyme A oxidase 1 (Q3SZP5; physiological direction left-to-right; by similarity)
- Cavia porcellus (Guinea pig): ACOX1, Peroxisomal acyl-coenzyme A oxidase 1 (Q9Z1N0; physiological direction left-to-right; by similarity)
- Homo sapiens (Human): ACOX1, Peroxisomal acyl-coenzyme A oxidase 1 (Q15067; physiological direction left-to-right; curator inference; PMID:17458872)
- Mus musculus (Mouse): Acox1, Peroxisomal acyl-coenzyme A oxidase 1 (Q9R0H0; physiological direction left-to-right; by similarity)
- Phascolarctos cinereus (Koala): ACOX1, Peroxisomal acyl-coenzyme A oxidase 1 (Q8HYL8; physiological direction left-to-right; by similarity)
- Pongo abelii (Sumatran orangutan) (Pongo pygmaeus abelii): ACOX1, Peroxisomal acyl-coenzyme A oxidase 1 (Q5RC19; physiological direction left-to-right; by similarity)
- Rattus norvegicus (Rat): Acox1, Peroxisomal acyl-coenzyme A oxidase 1 (P07872; physiological direction left-to-right; by similarity)

Literature: PMID:35951481
